Candidate Homo sapiens genes, from OCR of the figure and alias matching: SMAD2, SMAD3, SMAD4

Caption: The canonical transforming growth factor (TGF)-β/Smad signaling pathway. Members of the TGF-β family of growth factors (TGF-βs, activins, nodals) interact sequentially with two membrane receptors. TGF binds first to the constitutively active type II receptor (R) and then the ligand-recepor complex associates with type I TGF-R. TGF-IIR (TβIIR) phosphorylates TGF-IR (TβIR) on a cluster of serine threonine residues. Activated TGF-RI propogates the signal downstream by directly phosphorylating Smad2 and Smad3. These form heterodimeric or trimeric complexes with Smad 4 and translocate into the nucleus where, in combination with LEF-1/T cell factor (TCF) family transcription factors, they down-regulate E-cadherin genes and initiate epithelial-mesenchymal transition. Complexes of Smad7 and Smurf1 or Smurf2 promote ubiquination and degradation of activated receptors limiting the intensity and duration of signaling. P, phosphorylation sites; SARA, small anchor for receptor activity. (Adapted from [61].)
Paper: Relevance of the stroma and epithelial-mesenchymal transition (EMT) for the rheumatic diseases. Nathan J Zvaifler. Arthritis Res Ther. 2006;8(3):210-210. PMC1526619, F2
Pathway figure: The canonical transforming growth factor (TGF)B/Smad signaling pathway
